EC 2.1.1.265: tellurite methyltransferase (BRENDA)
Reaction: S-adenosyl-L-methionine + tellurite = S-adenosyl-L-homocysteine + methanetelluronate
Class: Transferases > Transferring one-carbon groups > Methyltransferases
Synonyms: TehB, tellurite-resistance S-adenosyl-L-methionine transferase protein

Protein in Escherichia coli: gene tehB [Choudhury 2010]; tehB (P25397) (gene tehB) [Liu 2000]
Natural substrates and products in Escherichia coli: S-adenosyl-L-methionine + tellurite -> S-adenosyl-L-homocysteine + methanetelluronate [Liu 2000]
Cofactors in Escherichia coli: S-adenosyl-L-methionine (TehB is a SAM-dependent methyltransferase) [Choudhury 2010]; S-adenosyl-L-methionine (dependent on, the conserved motifs I and II in TehB are involved in S-adenosyl-L-methionine binding) [Liu 2000]
Inhibitors (-) in Escherichia coli: sinefungin (a cofactor analogue of S-adenosyl-L-methionine) [Choudhury 2010]
Function in Escherichia coli: physiological function (TehB is an S-adenosyl-l-methionine-dependent methyltransferase that detoxifies tellurite in bacteria, the cytoplasmic TehB is a tellurite-resistance protein) [Choudhury 2010]; malfunction (replacement of the conserved aspartate residue in motif I by asparagine or alanine, or of the conserved phenylalanine in motif II by tyrosine or alanine, decreases resistance to background levels) [Liu 2000]; metabolism (the Escherichia coli chromosomal determinant for tellurite resistance consists of two genes tehA and tehB, which, when expressed on a multicopy plasmid, confer resistance to K2TeO3 at 0.128 mg/ml) [Liu 2000]; physiological function (TehB utilizes a methyltransferase activity in the detoxification of tellurite) [Liu 2000]
Localisation in Escherichia coli: cytoplasm [Choudhury 2010, Liu 2000]
Variants in Escherichia coli: D36A (site-directed mutagenesis of a motif I residue, the tellurite resistance of the mutant is abolished) [Liu 2000]; D36N (site-directed mutagenesis of a motif I residue, the tellurite resistance of the mutant is abolished) [Liu 2000]; D59A (site-directed mutagenesis of a motif I residue, the tellurite resistance of the mutant is abolished) [Liu 2000]; D97E (site-directed mutagenesis of a motif II residue, the tellurite resistance of the mutant is unaltered) [Liu 2000]; D97N (site-directed mutagenesis of a motif II residue, the tellurite resistance of the mutant is partially reduced) [Liu 2000]; F98A (site-directed mutagenesis of a motif II residue, the tellurite resistance of the mutant is abolished) [Liu 2000]; F98Y (site-directed mutagenesis of a motif II residue, the tellurite resistance of the mutant is abolished) [Liu 2000]; mutagenesis by the two-stage PCR-based overlapping extension method [Liu 2000]; Y96A (site-directed mutagenesis of a motif II residue, the tellurite resistance of the mutant is partially reduced) [Liu 2000]
Subunits in Escherichia coli: monomer or dimer (x * 26256, His6-tagged TehB, sequence caculation, x * 27000-28000, recombinant His6-tagged TehB, SDS-PAGE) [Liu 2000]
Molecular weight in Escherichia coli: 26256 Da (x * 26256, His6-tagged TehB, sequence caculation, x * 27000-28000, recombinant His6-tagged TehB, SDS-PAGE) [Liu 2000]
pH optimum in Escherichia coli: 7.5 (assay at) [Liu 2000]
Temperature optimum in Escherichia coli: 37 °C (assay at) [Liu 2000]
Crystal structure in Escherichia coli: TehB complexed with S-adenosyl-L-methionine or sinefungin, hanging drop vapour diffusion method, mixing of 0.001 ml of protein and 0.001 ml of reservoir solution, the latter containing 0.1 M NaF and 16-18% PEG 3350, at 20°C, formation of sinefungin complex crystals by microseeding of crystals in reservoir solution containing 5 mM sinefungin, method optimization, X-ray diffraction structure determination and analysis at 1.9 A resolution [Choudhury 2010]
Cloning in Escherichia coli: gene tehB, expression as His-tagged enzyme with a TEV protease cleavage site in Escherichia coi strain BL21 (DE3) PlysS [Choudhury 2010]; gene tehB, expression of His6-tagged wild-type enzyme in Escherichia coli strain coli C41(DE3), expression of the mutant TehB enzymes in tehAB operon from pTWT101, a pTZ19R clone, in Escherichia coli strain JM109, expression of His6-tagged mutant enzymes in Escherichia coli strain BL21(DE3) [Liu 2000]
Purification in Escherichia coli: recombinant His-tagged enzyme with a TEV protease cleavage site from Escherichia coli strain BL21(DE3) PlysS by nickel affinity chromatography, cleavage of the His-tag, followed by gel filtration [Choudhury 2010]; recombinant His6-tagged wild-type TehB from Escherichia coli strains C41(DE3) and BL21(DE3), respectively, by nickel affinity chromatographhy [Liu 2000]
Names used in Escherichia coli: TehB [Choudhury 2010, Liu 2000]; tellurite-resistance S-adenosyl-L-methionine transferase protein [Choudhury 2010]

Protein in Escherichia coli MG1655: gene tehB [Choudhury 2010]

References:
[Choudhury 2010] Choudhury, H.G.; Beis, K. Crystallization and initial X-ray diffraction analysis of the tellurite-resistance S-adenosyl-L-methionine transferase protein TehB from Escherichia coli (2010), Acta Crystallogr. Sect. F, 66, 1496-1499.
[Liu 2000] Liu, M.; Turner, R.J.; Winstone, T.L.; Saetre, A.; Dyllick-Brenzinger, M.; Jickling, G.; Tari, L.W.; Weiner, J.H.; Taylor, D.E. Escherichia coli TehB requires S-adenosylmethionine as a cofactor to mediate tellurite resistance (2000), J. Bacteriol., 182, 6509-6513.